Smallbone2013 - Yeast metabolic model with modular rate law (BioModels BIOMD0000000472): Phenylalanine, tyrosine and tryptophan biosynthesis
Organism: Saccharomyces cerevisiae S288C
16 reactions.
The model assigns no subsystems; reactions are grouped by the KEGG pathway of their KEGG reaction, so a group may be only a fragment of its pathway.

- D-erythrose 4-phosphate + phosphoenolpyruvate <-> 7-phospho-2-dehydro-3-deoxy-D-arabino-heptonic acid + phosphate in the cell. 2-deoxy-D-arabino-heptulosonate 7-phosphate synthetase, no gene assigned.
- 7-phospho-2-dehydro-3-deoxy-D-arabino-heptonic acid <-> 3-dehydroquinate + phosphate in the cell. 3-dehydroquinate synthase, no gene assigned.
- 3-dehydroquinate <-> 3-dehydroshikimate in the cell. 3-dehydroquinate dehydratase, no gene assigned.
- 3-dehydroshikimate + NADPH <-> NADP(+) + shikimate in the cell. shikimate dehydrogenase, no gene assigned.
- NADP(+) + prephenate <-> 3-(4-hydroxyphenyl)pyruvate + CO2 + NADPH in the cell. prephenate dehydrogenase (NADP), no gene assigned.
- 3-(4-hydroxyphenyl)pyruvate + L-glutamate <-> 2-oxoglutarate + L-tyrosine in the cell. tyrosine transaminase, no gene assigned.
- keto-phenylpyruvate + L-glutamate <-> 2-oxoglutarate + L-phenylalanine in the cell. phenylalanine transaminase, no gene assigned.
- ATP + shikimate <-> 3-phosphoshikimic acid + ADP in the cell. shikimate kinase, no gene assigned.
- 3-phosphoshikimic acid + phosphoenolpyruvate <-> 5-O-(1-carboxyvinyl)-3-phosphoshikimic acid + phosphate in the cell. 3-phosphoshikimate 1-carboxyvinyltransferase, no gene assigned.
- 5-O-(1-carboxyvinyl)-3-phosphoshikimic acid <-> chorismate + phosphate in the cell. chorismate synthase, no gene assigned.
- chorismate + L-glutamine <-> anthranilate + L-glutamate + pyruvate in the cell. anthranilate synthase, no gene assigned.
- anthranilate + PRPP <-> diphosphate + N-(5-phospho-beta-D-ribosyl)anthranilate in the cell. anthranilate phosphoribosyltransferase, no gene assigned.
- N-(5-phospho-beta-D-ribosyl)anthranilate <-> 1-(2-carboxyphenylamino)-1-deoxy-D-ribulose 5-phosphate in the cell. phosphoribosylanthranilate isomerase, no gene assigned.
- 1-(2-carboxyphenylamino)-1-deoxy-D-ribulose 5-phosphate <-> 1-C-(indol-3-yl)glycerol 3-phosphate + CO2 in the cell. indole-3-glycerol-phosphate synthase, no gene assigned.
- chorismate <-> prephenate in the cell. chorismate mutase, no gene assigned.
- prephenate <-> CO2 + keto-phenylpyruvate in the cell. prephenate dehydratase, no gene assigned.